Pathway figure: C4 photosynthesis subtypes
Paper: The metabolite transporters of C4 photosynthesis. Oliver Mattinson, et al. Plant Cell. 2025 Nov;37(11). PMC12626647, F1

Caption: C4 photosynthesis subtypes. Diagrams showing the core pathway of (A) NADP-ME subtype, (B) NAD-ME subtype, and (C) PCK subtype C4 photosynthesis. Metabolites are shown in black. Enzymes are shown in blue. Abbreviations: Ala, alanine; AlaAT, alanine amino transferase; Asp, aspartate; CA, carbonic anhydrase; CBB, Calvin-Benson-Bassham cycle; Mal, malate; MDH, NADP-malate dehydrogenase; PPDK, pyruvate, phosphate dikinase; Pyr, pyruvate
